# Arachidonate + Oxygen + NADPH + H+ <=> 16(R)-HETE + NADP+ + H2O
KEGG reaction R07054

Equation
Arachidonate + Oxygen + NADPH + H+ <=> 16(R)-HETE + NADP+ + H2O

Compounds
- H2O (C00001, H2O)
- NADPH (C00005, C21H30N7O17P3)
- NADP+ (C00006, C21H29N7O17P3)
- Oxygen (C00007, O2)
- H+ (C00080, H)
- Arachidonate (C00219, C20H32O2)
- 16(R)-HETE (C14778, C20H32O3)

Substrate-product pairs
- NADPH / NADP+ (RC00001)
- Arachidonate / 16(R)-HETE (RC01712)

Pathways
- Arachidonic acid metabolism (map00590)

Enzymes
- unspecific monooxygenase (EC 1.14.14.1)

Orthologs
- cytochrome P450 family 2 subfamily C (CYP2C, K07413): human CYP2C19, CYP2C8, CYP2C9, CYP2C18
